One subsystem of plata_orig_xml (BioModels MODEL2408040005), a genome-scale metabolic model of an unnamed organism: 10 reactions.

- phosphatidyl 1D myo inositol [cytoplasm] <=> phosphatidyl 1D myo inositol [extracellular]. PTD1INOt, no gene assigned.
- Hexadecanoate n C160 [extracellular] <=> Hexadecanoate n C160 [cytoplasm]. HDCAtr, no gene assigned.
- Hexadecenoate n C161 [extracellular] <=> Hexadecenoate n C161 [cytoplasm]. HDCEAtr, no gene assigned.
- hexacosanoate n C260 [extracellular] <=> hexacosanoate n C260 [cytoplasm]. Fatty acid transport via diffusion, no gene assigned.
- H [extracellular] + myo_Inositol [extracellular] <=> H [cytoplasm] + myo_Inositol [cytoplasm]. INSTt2r, no gene assigned.
- octadecanoate n C180 [extracellular] <=> octadecanoate n C180 [cytoplasm]. OCDCAtr, no gene assigned.
- octadecenoate n C181 [extracellular] <=> octadecenoate n C181 [cytoplasm]. OCDCEAtr, no gene assigned.
- ATP [cytoplasm] + H2O [cytoplasm] + phosphatidylethanolamine [extracellular] => ADP [cytoplasm] + H [cytoplasm] + phosphatidylethanolamine [cytoplasm] + Phosphate [cytoplasm]. PEFLIP, no gene assigned.
- cholesterol_ester [extracellular] <=> cholesterol_ester [cytoplasm]. XOLEST2te, no gene assigned.
- Phosphatidylcholine [cytoplasm] <=> Phosphatidylcholine [extracellular]. PCt, no gene assigned.

Subsystem: Transport lipid